flavonoid di-C-glucosylation

Organisms with evidence: Arabidopsis thaliana, Petunia x hybrida, Rhodopseudomonas palustris CGA009, Hypericum calycinum, Lithospermum erythrorhizon, Sphingomonas sp. SYK6, Petroselinum crispum, Humulus lupulus, Rubus idaeus, Cannabis sativa, Medicago sativa, Oryza sativa, Zea mays, Fagopyrum esculentum, Citrus japonica, Malus domestica
Source: MetaCyc

Steps:
1. 4-coumarate + coenzyme A + ATP => (E)-4-coumaroyl-CoA + AMP + diphosphate (EC 6.2.1.12; 4-COUMARATE--COA-LIGASE-RXN)
   enzyme: 4-coumarate coenzyme A ligase [Arabidopsis thaliana], encoded by 4CL2 (At3g21240), 4CL1 (At1g51680), 4CL3 (At1g65060), 4CL5
   enzyme: 4-coumarate:CoA ligase [Petunia x hybrida], encoded by CNL (I3PB36); located in peroxisome
   enzyme: 4-coumarate-CoA ligase [Rhodopseudomonas palustris], encoded by couB (Q6N8W6); cofactors: Mg2+
   enzyme: 4-coumarate:CoA ligase [Hypericum calycinum], encoded by CNL (J9ZU73); activated by Mg2+, K+; located in peroxisome
   enzyme: 4-coumarate coenzyme A ligase [Lithospermum erythrorhizon], encoded by LE4CL-1 (Q42879); activated by Mg2+ (allosteric); located in cytosol
   enzyme: 4-coumaroyl-CoA synthetase [Sphingomonas sp. SYK6], encoded by ferA (Q8RR27)
   enzyme: 4-coumarate coenzyme A ligase, gene not recorded
   enzyme: 4-coumarate--CoA ligase [Petroselinum crispum], encoded by 4CL2 (P14913); cofactors: Mg2+
   enzyme: 4-coumarate coenzyme A ligase, gene not recorded; cofactors: Mg2+
2. 3 H+ + (E)-4-coumaroyl-CoA + 3 malonyl-CoA => naringenin chalcone + 3 CO2 + 4 coenzyme A (EC 2.3.1.74; NARINGENIN-CHALCONE-SYNTHASE-RXN)
   enzyme: naringenin chalcone synthase [Arabidopsis thaliana], encoded by CHS (At5g13930)
   enzyme: chalcone synthase, gene not recorded
   enzyme: malonyl-CoA:4-coumaroyl-CoA malonyltransferase (cyclizing) [Humulus lupulus], encoded by CHS (Q9FEY5)
   enzyme: malonyl-CoA:4-coumaroyl-CoA malonyltransferase (cyclizing) [Rubus idaeus], encoded by PKS1 (Q9AU11)
   enzyme: aromatic polyketide synthase [Rubus idaeus], encoded by PKS3 (Q9AU09)
   enzyme: chalcone synthase [Cannabis sativa], encoded by PKS (Q8RVK9)
   enzyme: naringenin-chalcone synthase [Petunia x hybrida], encoded by CHS-A (Q43040)
3. naringenin chalcone => (2S)-naringenin (EC 5.5.1.6; APIGNAR-RXN)
   enzyme: chalcone isomerase, gene not recorded
   enzyme: chalcone isomerase [Medicago sativa], encoded by CHI1 (P28012)
   enzyme: Naringenin chalcone isomerase [Arabidopsis thaliana], encoded by AT5g66220, AT3g55120
   enzyme: Naringenin chalcone isomerase [Oryza sativa], encoded by OJ1754_E06.14
   enzyme: Naringenin chalcone isomerase [Zea mays], encoded by CHI_MAIZE
4. (2S)-naringenin + a reduced [NADPH-hemoprotein reductase] + oxygen => 2-hydroxynaringenin + an oxidized [NADPH-hemoprotein reductase] + H2O + H+ (EC 1.14.14.162; RXN-14069)
   enzyme: naringenin 2-hydroxylase [Oryza sativa], encoded by CYP93G2 (Os06g0102100)
5. 2-hydroxynaringenin <=> 1-(4-hydroxyphenyl)-3-(2,4,6-trihydroxyphenyl)propane-1,3-dione (RXN-11684; spontaneous)
6. UDP-α-D-glucose + 1-(4-hydroxyphenyl)-3-(2,4,6-trihydroxyphenyl)propane-1,3-dione => 3-C-glucosyl-2,4,4',6-tetrahydroxydibenzoylmethane + UDP + H+ (EC 2.4.1.360; RXN-11685)
   enzyme: 2,4,4',6-tetrahydroxydibenzoylmethane 3-C-glucosyltransferase, gene not recorded (protein flavonoid C-glucosyltransferase)
   enzyme: naringenin dibenzoylmethane tautomer 3-C-glucosyltransferase [Oryza sativa], encoded by CGT (Pi2_C101A51.16)
   enzyme: 2,4,4',6-tetrahydroxydibenzoylmethane 3-C-glucosyltransferase [Fagopyrum esculentum], encoded by UGT708C1 (A0A0A1HA03); activated by Al3+
   enzyme: naringenin dibenzoylmethane tautomer 3-C-glucosyltransferase [Citrus japonica], encoded by CGT
7. UDP-α-D-glucose + 3-C-glucosyl-2,4,4',6-tetrahydroxydibenzoylmethane => 3,5-di-C-glucosyl-2,4,4',6-tetrahydroxydibenzoylmethane + UDP + H+ (EC 2.4.1.-; RXN-18727)
   enzyme: 3-C-glucosyl-2,4,4',6-tetrahydroxydibenzoylmethane 5-C-glucosyltransferase, gene not recorded (protein flavonoid C-glucosyltransferase)
   enzyme: 3-C-glucosyl-2,4,4',6-tetrahydroxydibenzoylmethane 5-C-glucosyltransferase [Citrus japonica], encoded by CGT
8. 3,5-di-C-glucosyl-2,4,4',6-tetrahydroxydibenzoylmethane => vicenin-2 + H2O (EC 4.2.1.M14; RXN-18730)
   no enzyme is linked to this step in the database
9. 3-C-glucosyl-2,4,4',6-tetrahydroxydibenzoylmethane => vitexin + H2O (EC 4.2.1.M14; RXN-11686)
   no enzyme is linked to this step in the database
   follows step 6
10. 3-C-glucosyl-2,4,4',6-tetrahydroxydibenzoylmethane => isovitexin + H2O (EC 4.2.1.M14; RXN-14076)
   enzyme: 2-hydroxynaringenin-6C-glucoside dehydratase, gene not recorded (protein 2-hydroxyflavanone-C-glucoside dehydratase)
   follows step 6
11. 3-C-glucosyl-2,4,4',6-tetrahydroxydibenzoylmethane <=> 6-C-glucosyl-2-hydroxynaringenin (RXN-18753; spontaneous)
   follows step 6
12. (E)-4-coumaroyl-CoA + NADPH + H+ => dihydro-4-coumaroyl-CoA + NADP+ (EC 1.3.1.117; RXN-11467)
   enzyme: 4-coumaroyl-CoA reductase, gene not recorded
   follows step 1
13. dihydro-4-coumaroyl-CoA + 3 malonyl-CoA + 3 H+ => phloretin + 4 coenzyme A + 3 CO2 (EC 2.3.1.74; RXN-11468)
   enzyme: phloretin synthase [Malus x domestica], encoded by CHS (A7MAS4)
14. UDP-α-D-glucose + phloretin => nothofagin + UDP + H+ (EC 2.4.1.360; RXN-18724)
   enzyme: phloretin 3-C-glucosyltransferase [Fagopyrum esculentum], encoded by UGT708C1 (A0A0A1HA03)
   enzyme: phloretin 3-C-glucosyltransferase [Oryza sativa], encoded by CGT (Pi2_C101A51.16)
   enzyme: phloretin 3'-C-glucosyltransferase, gene not recorded (protein flavonoid C-glucosyltransferase)
   enzyme: phloretin 3'-C-glucosyltransferase [Citrus japonica], encoded by CGT
15. UDP-α-D-glucose + nothofagin => 3',5'-di-C-glucosylphloretin + UDP + H+ (EC 2.4.1.-; RXN-18725)
   enzyme: nothofagin 5'-C-glucosyltransferase, gene not recorded (protein flavonoid C-glucosyltransferase)
   enzyme: nothofagin 5'-C-glucosyltransferase [Citrus japonica], encoded by CGT

Genes (21): 4CL2, CNL, couB, 4CL1, LE4CL-1, ferA, 4CL3, 4CL5, CHS, PKS1, PKS3, PKS, CHS-A, CHI1, AT5g66220, AT3g55120, OJ1754_E06.14, CHI_MAIZE, CYP93G2, CGT, UGT708C1

Identifier: PWY-7897
Pathway class: Flavonoid Biosynthesis
Expected taxonomic range: Magnoliopsida
Expected taxonomic range: Magnoliopsida
Key reactions: naringenin dibenzoylmethane tautomer 3-C-glucosyltransferase; phloretin 3'-C-glucosyltransferase
